The proposed integration of psychedelic and social cure approaches
Towards social curative psychedelic treatment. Martha Newson, et al. Discov Ment Health. 2026 Dec;6(1). PMC13129001, F1

A model of the proposed integration of psychedelic and social cure approaches. Note: Green arrows denote social cure pathways, red arrows denote social curse pathway
